Organism: Methylocella silvestris (strain DSM 15510 / CIP 108128 / LMG 27833 / NCIMB 13906 / BL2)

Sub-pathway: malonyl-CoA from acetyl-CoA
Step 1 of 1: Acetyl-coenzyme A carboxylase carboxyl transferase subunit beta, gene accD (Msil_1403), UniProt B8ESN3, EC 2.1.3.15
  N(6)-carboxybiotinyl-L-lysyl-[protein] + acetyl-CoA = N(6)-biotinyl-L-lysyl-[protein] + malonyl-CoA [RHEA:54728]
  Location: Cytoplasm
  Function: Component of the acetyl coenzyme A carboxylase (ACC) complex. Biotin carboxylase (BC) catalyzes the carboxylation of biotin on its carrier protein (BCCP) and then the CO(2) group is transferred by the transcarboxylase to acetyl-CoA to form malonyl-CoA.
  Evidence for the pathway: by sequence model

Pathway: malonyl-CoA biosynthesis (lipid metabolism) in Methylocella silvestris (strain DSM 15510 / CIP 108128 / LMG 27833 / NCIMB 13906 / BL2).
